Organism: Homo sapiens

Regulation collected from pathway and interaction resources:
- CNTN1 (Contactin-1) activates [this gene product] [CellChatDB, CellPhoneDB, Cellinker, ICELLNET, KEGG, Wang, Wojtowicz2020; PMID 32589946, 35922511]
- NFASC (Neurofascin) activates [this gene product] [Cellinker, HPRD, Wang, Wojtowicz2020; PMID 32822567, 11724816]
- ADAM10 (Disintegrin and metalloproteinase domain-containing protein 10) acts on [this gene product] [CellTalkDB; PMID 30833305]
- BCAN (Brevican core protein) acts on [this gene product] [CellTalkDB, EMBRACE, Fantom5, STRING, iTALK; PMID 32196115]
- CNTN2 (Contactin-2) acts on [this gene product] [CellTalkDB, Cellinker, EMBRACE, Fantom5, HPRD, Ramilowski2015, STRING, connectomeDB2020, iTALK; PMID 12139915]
- EPHB1 (Ephrin type-B receptor 1) activates [this gene product] [SIGNOR, iPTMnet; PMID 24023801]
- EPHB2 (Ephrin type-B receptor 2) activates [this gene product] [SIGNOR, iPTMnet; PMID 24023801]
- Signalling regulators without a cited paper, each activates [this gene product]: CTNNB1 [Wang]; F3 [KEGG]
- CTNNB1 (Catenin beta-1) induces transcription of [this gene product] [TFactS, TRRUST; PMID 12183361, 17724465]
- GATA3 (Trans-acting T-cell-specific transcription factor GATA-3) induces transcription of [this gene product] [DoRothEA-A, HTRI, HTRIdb, PAZAR, ReMap, DoRothEA confidence A; PMID 19735555]
- LEF1 (Lymphoid enhancer-binding factor 1) induces transcription of [this gene product] [HOCOMOCO, RegNetwork, TFactS, TRED, TRRUST, DoRothEA confidence A; PMID 12183361]
- Phosphorylation at Tyr1276 by EPHB1 [SIGNOR; PMID 24023801]; EPHB2 [SIGNOR; PMID 24023801]
- Binding partners, no direction known: MACF1 [HPRD, SPIKE; PMID 12421765, 17145710]; MACF1 [HPRD, SPIKE; PMID 12421765, 17145710]; MAGI3 [HPRD, SPIKE; PMID 12421765, 17145710]

Intercellular roles and location: adhesion, cell adhesion, cell surface, cell surface ligand, ecm, extracellular, ligand, plasma membrane, plasma membrane transmembrane, receptor, secreted, transmembrane, transmembrane predicted

Target: NRCAM
Identifier: Q92823
Protein name: Neuronal cell adhesion molecule